Pathway: D-glycero-D-manno-heptose 7-phosphate biosynthesis
Organism: Erwinia tasmaniensis (strain DSM 17950 / CFBP 7177 / CIP 109463 / NCPPB 4357 / Et1/99)

Class: Carbohydrate biosynthesis

Sub-pathway: D-glycero-alpha-D-manno-heptose 7-phosphate and D-glycero-beta-D-manno-heptose 7-phosphate from sedoheptulose 7-phosphate
Step 1 of 1: Phosphoheptose isomerase, gene gmhA (ETA_26030), UniProt B2VIQ7, EC 5.3.1.28
  2 D-sedoheptulose 7-phosphate = D-glycero-alpha-D-manno-heptose 7-phosphate + D-glycero-beta-D-manno-heptose 7-phosphate [RHEA:27489]
  Cofactors: Zn(2+)
  Location: Cytoplasm
  Evidence for the pathway: by sequence model
